Category: Vasopressin/oxytocin receptor
Organism: Homo sapiens
Source: UniProt family, subfamily

Members (5):
1. AVPR1A, AVPR1B, AVPR2, NPSR1, OXTR